# Operon: Maltodextrins and Maltose Transport (SMP0002248, PW002316)

Organism: Escherichia coli
Category: Protein Pathway / Gene Regulatory; Transport/Degradation; Cellular Response

## Summary
The maltodextrins and maltose transport operon consist of the genes malE, malF, malG. This operon's transcription is activated by Fis DNA-binding transcriptional dual regulator)binding to either 52 or -116. Transcription can also be activated by MalT-Maltotriose-ATP DNA-binding transcriptional activator binding to -41.5, -51.5, -197.5, -207.5, or -231.5. Transcription can also be activated by CRP-cAMP DNA-binding transcriptional dual regulator binding to -76.5, -105.5, -139.5, or -171.5. The repression of transcription of this operon regulated by CreB-Phosphorylated DNA-binding transcriptional regulator binding to 18.5

## Steps
1. CRP-cAMP DNA-binding transcriptional dual regulator (crp) => CRP-cAMP DNA-binding transcriptional dual regulator (crp) (the change is not specified)
2. RNA polymerase sigma 70 (rpoC, rpoB, rpoA, rpoD) => RNA polymerase sigma 70 (rpoC, rpoB, rpoA, rpoD) (the change is not specified)
3. RNA polymerase sigma 70 (rpoC, rpoB, rpoA, rpoD) => Promoter + RNA polymerase sigma 70 (rpoC, rpoB, rpoA, rpoD)

## Proteins
DNA-directed RNA polymerase subunit beta (rpoB, P0A8V2); DNA-directed RNA polymerase subunit beta' (rpoC, P0A8T7); cAMP-activated global transcriptional regulator CRP (crp, P0ACJ8); RNA polymerase, sigma 70 (sigma D) factor (rpoD, P00579); DNA-directed RNA polymerase subunit alpha (rpoA, P0A7Z4)

## References
PMID 11350954, PMID 6417341, PMID 9529892, PMID 17768236, PMID 2836810, PMID 14529615, PMID 1569008, PMID 2664421, PMID 2538630, PMID 11013224, PMID 2016744, PMID 9000616, PMID 1824723, PMID 6266829, PMID 8265357, PMID 9278503, PMID 6379605, PMID 2235479, PMID 323055, PMID 6287430, PMID 6278450